Pathway: L-leucine biosynthesis
Organism: Streptococcus pneumoniae serotype 4 (strain ATCC BAA-334 / TIGR4)

Class: Amino-acid biosynthesis

Sub-pathway: L-leucine from 3-methyl-2-oxobutanoate
Step 2 of 4: Putative 3-isopropylmalate dehydratase small subunit, gene leuD (SP_1255), UniProt Q97QF9, EC 4.2.1.33
  (2R,3S)-3-isopropylmalate = (2S)-2-isopropylmalate [RHEA:32287]
